OPC4-3-hydroxyacyl-CoA (cpd22986) in ModelSEED biochemistry

formula C35H52N7O19P3S, charge -4, mass 1003.0; SMILES CC/C=C\C[C@@H]1C(=O)CC[C@@H]1C[C@H](O)CC(=O)SCCNC(=O)CCNC(=O)[C@H](O)C(C)(C)COP(=O)([O-])OP(=O)([O-])OC[C@H]1O[C@@H](n2cnc3c(N)ncnc32)[C@H](O)[C@@H]1OP(=O)([O-])[O-]; InChIKey YUFHOTSRMDFGNS-GBYPGRTBSA-J

Synonyms: 3-oxo-2-(cis-2'-pentenyl)-cyclopentane-1-(3R-hydroxybutanoyl)-CoA

MetaCyc CPD-11527

Consumed in:
- NAD + OPC4-3-hydroxyacyl-CoA <=> NADH + H+ + OPC4-3-ketoacyl-CoA (rxn21066, EC 1.1.1.35)
- OPC4-3-hydroxyacyl-CoA <=> H2O + OPC4-trans-2-enoyl-CoA (rxn21068, EC 4.2.1.17)